# Platelet-activating factor acetylhydrolase IB subunit alpha (gene PAFAH1B1, UniProt P43034, HMDBP00556, locus 17p13.3); also called LIS-1, Lissencephaly-1 protein, PAF acetylhydrolase 45 kDa subunit, PAF-AH 45 kDa subunit, PAF-AH alpha, PAFAH alpha

Organism: Homo sapiens
Location: Cytoplasm; Cytoplasm; Cytoplasm; cytoskeleton; cytoskeleton; cytoskeleton; spindle; Nucleus membrane (Potential); centrosome
General function: Involved in dynactin binding
Specific function: Required for proper activation of Rho GTPases and actin polymerization at the leading edge of locomoting cerebellar neurons and postmigratory hippocampal neurons in response to calcium influx triggered via NMDA receptors. Non-catalytic subunit of an acetylhydrolase complex which inactivates platelet- activating factor (PAF) by removing the acetyl group at the SN-2 position. Positively regulates the activity of the minus-end directed microtubule motor protein dynein. May enhance dynein-mediated microtubule sliding by targeting dynein to the microtubule plus end. Required for several dynein- and microtubule-dependent processes such as the maintenance of Golgi integrity, the peripheral transport of microtubule fragments and the coupling of the nucleus and centrosome. Required during brain development for the proliferation of neuronal precursors and the migration of newly formed neurons from the ventricular/subventricular zone toward the cortical plate. Neuronal migration involves a process called nucleokinesis, whereby migrating cells extend an anterior process into which the nucleus subsequently translocates. During nucleokinesis dynein at the nuclear surface may translocate the nucleus towards the centrosome by exerting force on centrosomal microtubules. May also play a role in other forms of cell locomotion including the migration of fibroblasts during wound healing
Domains: WD40 (PF00400), LisH (PF08513)

## Associated metabolites
Calcium; Acetic acid; Water; PC(18:1(9Z)e/2:0); LysoPC(O-18:0/0:0)

## References
PMID 14702039, PMID 15489334, PMID 19608861, PMID 17974005, PMID 17693683, PMID 8355785, PMID 9063735, PMID 11001923, PMID 11163258, PMID 11889140, PMID 11940666, PMID 12556484, PMID 14970193, PMID 15173193, PMID 14962739, PMID 10441340, PMID 11502906, PMID 14581661, PMID 15007136